Pathway figure: Non-canonical NFKB pathway in immunity and inflammation
Paper: The non-canonical NF-κB pathway in immunity and inflammation. Shao-Cong Sun. Nat Rev Immunol. ;17(9):545-558. PMC5753586, Figure 5
Text mining of the figure suggests these Homo sapiens genes: PPBP, CXCL3, CXCL8, CXCL9, CXCL2, PF4, CXCL6, CXCL10, TNF, CXCL5, CXCL12, CXCL11, CXCL13, CXCL1, CSF2, NFKB1, TNFSF11, CXCL14, TNFSF13B, CD40LG, CREB1

Caption: Under physiological conditions, non-canonical nuclear factor-κB (NF-κB) signalling mediates the survival and homeostasis of B cells, the generation and effector function of T helper 17 (TH17) cells, the differentiation of osteoclasts from monocytes, chemokine production in endothelial cells, and glucagon responses in hepatocytes,,,,,,,. These cellular events become pathogenic in situations in which the non-canonical NF-κB pathway is aberrantly activated owing to the uncontrolled production of its inducing agents or genetic deficiencies in its negative regulators. Aberrant B cell survival renders self-reactive B cells resistant to negative selection, contributing to the accumulation of autoantibodies associated with inflammatory diseases. Autoimmune TH17 cells mediate inflammation in the central nervous system (CNS) and other tissues. Excessive and chronic production of chemokines by endothelial cells promotes the recruitment of inflammatory cells and the formation of tertiary lymphoid structures in tissue-specific inflammation,. Aberrant osteoclast generation is a pathological mechanism of inflammatory bone loss, and aberrant glucagon responses are associated with metabolic diseases,. BAFF, B cell activating factor; CD40L, CD40 ligand; CREB1, cAMP-responsive element-binding protein; GM-CSF, granulocyte–macrophage colony-stimulating factor; Ig, immunoglobulin; LTα 1β2, lymphotoxin α 1 β2; RANKL, RANK, receptor activator for NF- κB ligand; TNF, tumour necrosis factor.
